Organism: Saccharomyces cerevisiae S288C
Source: Gene Ontology annotations (SGD)

Targets (1):
- RPO21 (S000002299), DNA-directed RNA polymerase II core subunit RPO21: target of RNA polymerase II CTD heptapeptide repeat phosphatase activity, direct assay, PMID 19394294

Protein: RTR1
Regulator gene: S000000941, RNA polymerase II subunit B1 CTD phosphatase RTR1
